L-proline biosynthesis in Escherichia coli (strain 55989 / EAEC)

Class: Amino-acid biosynthesis

Sub-pathway: L-glutamate 5-semialdehyde from L-glutamate
Step 1 of 2: Glutamate 5-kinase, gene proB (EC55989_0266), UniProt B7L3Z4, EC 2.7.2.11
  L-glutamate + ATP = L-glutamyl 5-phosphate + ADP [RHEA:14877]
  Location: Cytoplasm
  Evidence for the pathway: by sequence model
Step 2 of 2: Gamma-glutamyl phosphate reductase, gene proA (EC55989_0267), UniProt B7L3Z5, EC 1.2.1.41
  L-glutamate 5-semialdehyde + phosphate + NADP(+) = L-glutamyl 5-phosphate + NADPH + H(+) [RHEA:19541]
  Location: Cytoplasm
  Function: Catalyzes the NADPH-dependent reduction of L-glutamate 5-phosphate into L-glutamate 5-semialdehyde and phosphate. The product spontaneously undergoes cyclization to form 1-pyrroline-5-carboxylate.
  Evidence for the pathway: by sequence model
